ARHGAP5-AS1 (Homo sapiens): relations recorded in Comparative Toxicogenomics Database
This database curates links between chemicals and genes. Its gene-to-gene pairs are inferred by rule, often only because both genes are linked to the same chemical, so the cited papers may not show a direct effect.

ARHGAP5-AS1 has its expression controlled by INS [PMID 28628672]; NOG [PMID 27188386].
ARHGAP5-AS1 is affected by 3-isobutyl-1-methyl-7H-xanthine [PMID 28628672]; 4,4'-sulfonyldiphenol [PMID 28628672]; Lactic Acid [PMID 30851411]; aflatoxin B1 [PMID 21641981, 27153756]; avobenzone [PMID 31016361]; benzo[a]pyrene [PMID 21632981]; bisphenol A [PMID 27685785]; calcitriol [PMID 16002434]; cisplatin [PMID 27392435]; copper(II) sulfate [PMID 19549813]; cyclosporin A [PMID 20106945]; dexamethasone [PMID 28628672]; dorsomorphin [PMID 27188386]; entinostat [PMID 27188386]; indometacin [PMID 28628672]; phenylmercury acetate [PMID 26272509, 27188386]; quercetin [PMID 21632981]; silicon dioxide [PMID 25895662]; valproic acid [PMID 28001369]; vorinostat [PMID 27188386].